An enzyme

Reaction
  agmatine + H2O = N-carbamoylputrescine + NH3

Reactions in KEGG
  Amidine + H2O <=> Amide + Ammonia (R06138)
  Agmatine + H2O <=> N-Carbamoylputrescine + Ammonia (R01416)

Substrates
  agmatine; H2O

Products
  N-carbamoylputrescine; NH3

Pathways
  Arginine and proline metabolism (map00330)
  Metabolic pathways (map01100)
  Biosynthesis of secondary metabolites (map01110)

Name of this enzyme: agmatine deiminase
EC 3.5.3.12
Class: Hydrolases > Acting on carbon-nitrogen bonds, other than peptide bonds > In linear amidines
Systematic name: agmatine iminohydrolase
Also called: agmatine amidinohydrolase

Comment
  The plant enzyme also catalyses the reactions of EC 2.1.3.3 (ornithine carbamoyltransferase), EC 2.1.3.6 (putrescine carbamoyltransferase) and EC 2.7.2.2 (carbamate kinase), thus functioning as a putrescine synthase, converting agmatine and ornithine into putrescine and citrulline, respectively.

Orthologs
  agmatine deiminase (aguA, K10536): Arabidopsis EMB1873

History
  EC 3.5.3.12 created 1972

References
  Smith TA. Agmatine iminohydrolase in maize. Phytochemistry 8:2111-2117 (1969)
  Srivenugopal KS and Adiga PR. Enzymic conversion of agmatine to putrescine in Lathyrus sativus seedlings. Purification and properties of a multifunctional enzyme (putrescine synthase). J Biol Chem 256:9532-41 (1981) PMID:6895223
